2,6-Dihydroxynicotinate (cpd11202) in ModelSEED biochemistry

formula C6H4NO4, charge -1, mass 154.0; SMILES O=C([O-])c1ccc(=O)[nH]c1O; InChIKey IGCZQNUHGOYVJI-UHFFFAOYSA-M

Synonyms: 2,6-dihydroxypyridine-3-carboxylate

KEGG C15523; MetaCyc CPD-6962; ChEBI 58780

Formed in:
- H2O + O2 + 6-Hydroxynicotinate => H2O2 + 2,6-Dihydroxynicotinate (rxn04998, EC 1.17.3.3)
Consumed in:
- H2O + O2 + 2,6-Dihydroxynicotinate => CO2 + Formate + H+ + Maleamate (rxn07773)